Daxx: innate immunity interactions
Curated in InnateDB. Organism: Mus musculus.

- Daxx physically associates with Hdac1 (physical association). anti bait coimmunoprecipitation, peritoneal macrophage, PMID 24550390
- Daxx physically associates with Il6 promoter (physical association; Il6 DNA). chromatin immunoprecipitation assay, peritoneal macrophage, PMID 24550390